PGM5 protein (gene PGM5, UniProt A6QNJ7, BMDBP01607)

Organism: Bos taurus
Type: enzyme
General function: Carbohydrate transport and metabolism

Associated metabolites:
Magnesium